# ACTN4 gain-of-function mutation
KEGG variant 81v1, Homo sapiens
Type: Gain of function
Gene: ACTN4  alpha-actinin-4 isoform 1

## Variations
mutations; OmimVar: 604638

## Networks
IgSF CAM signaling (nt06546)

## Diseases
Focal segmental glomerulosclerosis (H00626)

## References
Kaplan JM et al. Mutations in ACTN4, encoding alpha-actinin-4, cause familial focal segmental glomerulosclerosis. Nat Genet 24:251-6 (2000) PMID:10700177
